Organism: Dictyostelium discoideum (Social amoeba)

Sub-pathway: 5-phospho-alpha-D-ribose 1-diphosphate from D-ribose 5-phosphate (route I)
Step 1 of 1: Ribose-phosphate pyrophosphokinase A, gene prsA, UniProt Q54PA9, EC 2.7.6.1
  D-ribose 5-phosphate + ATP = 5-phospho-alpha-D-ribose 1-diphosphate + AMP + H(+) [RHEA:15609]
  Cofactors: Mg(2+)
Step 1 of 1: Ribose-phosphate pyrophosphokinase B, gene prsB, UniProt Q75JN8, EC 2.7.6.1
  D-ribose 5-phosphate + ATP = 5-phospho-alpha-D-ribose 1-diphosphate + AMP + H(+) [RHEA:15609]
  Cofactors: Mg(2+)
  Location: Cytoplasm
Step 1 of 1: Ribose-phosphate pyrophosphokinase C, gene prsC, UniProt Q54QU9, EC 2.7.6.1
  D-ribose 5-phosphate + ATP = 5-phospho-alpha-D-ribose 1-diphosphate + AMP + H(+) [RHEA:15609]
  Cofactors: Mg(2+)
  Location: Cytoplasm

Pathway: 5-phospho-alpha-D-ribose 1-diphosphate biosynthesis (metabolic intermediate biosynthesis) in Dictyostelium discoideum (Social amoeba).
